Iron-sulfur cluster biosynthesis in Dechloromonas aromatica (strain RCB)

Class: Cofactor biosynthesis

Member: Cysteine desulfurase IscS, gene iscS (Daro_1950), UniProt Q47EN5, EC 2.8.1.7
  (sulfur carrier)-H + L-cysteine = (sulfur carrier)-SH + L-alanine [RHEA:43892]
  Cofactors: pyridoxal 5'-phosphate
  Location: Cytoplasm
  Evidence for the pathway: by sequence model
